Fumarate reductase iron-sulfur subunit (frdB, b4153, UniProt P0AC47)

Organism: Escherichia coli K-12 MG1655
EC: 1.3.5.1
General function: Involved in electron carrier activity
Specific function: Two distinct, membrane-bound, FAD-containing enzymes are responsible for the catalysis of fumarate and succinate interconversion; the fumarate reductase is used in anaerobic growth, and the succinate dehydrogenase is used in aerobic growth

Reactions
Succinic acid + Acceptor <=> Fumaric acid + Reduced acceptor
Fumaric acid + 2 Hydrogen ion + a menaquinol => Succinic acid + a menaquinone
Fumaric acid + Menaquinol 8 => Menaquinone 8 + Succinic acid

Metabolites
2-Demethylmenaquinol 8; 2-Demethylmenaquinone 8; FAD; FADH2; Fumaric acid; Hydrogen ion; Hydroquinone; Menaquinol 8; Quinone; Succinic acid

Gene Ontology
Function: binding; catalytic activity; electron carrier activity; iron-sulfur cluster binding; metal cluster binding; oxidoreductase activity
Process: acetyl-CoA catabolic process; acetyl-CoA metabolic process; cellular metabolic process; coenzyme metabolic process; cofactor metabolic process; metabolic process; oxidation reduction; tricarboxylic acid cycle

References
PMID 9278503, PMID 7610040, PMID 6751816, PMID 7041115, PMID 16738553, PMID 10373108, PMID 11850430, PMID 2174169